laminaran
Penaeus vannamei, Comparative Toxicogenomics Database, MeSH C008247

Laminaran results in increased expression of:
- CAT, SOD2 (PMID 19683058)
